Thermodynamics of the reactions of pyruvate carboxylase (EC 6.4.1.1), NIST TECRDB

ATP(aq) + pyruvate(aq) + carbon dioxide(aq) = ADP(aq) + phosphate(aq) + oxaloacetate(aq)
  Wood H.G.; Davis J.J.; Lochm|ller H.; J. Biol. Chem.; 241 5692 (1966). Method: spectrophotometry and enzymatic assay.
  - K' 6.55, T 298.15 K, pH 7.4, pMg 2.35, rating A
  - K' 10.2, T 298.15 K, pH 8, pMg 2.35, rating A
  - K' 0.59, T 298.15 K, pH 7.8, rating A
  - K' 6.8, T 298.15 K, pH 7.4, pMg 2.05, rating A
  - K' 2, T 298.15 K, pH 7.06, rating A
  - K' 1.4, T 298.15 K, pH 7.03, rating A